Organism: Methanosarcina mazei (Methanosarcina frisia)

Sub-pathway: acetyl-CoA from acetate
Step 1 of 2: Acetate kinase, gene ackA, UniProt P0CW04, EC 2.7.2.1
  acetate + ATP = acetyl phosphate + ADP [RHEA:11352]
  Cofactors: Mg(2+), Mn(2+)
  Location: Cytoplasm
  Function: Catalyzes the formation of acetyl phosphate from acetate and ATP. Can also catalyze the reverse reaction.
  Evidence for the pathway: by sequence model

Pathway: acetyl-CoA biosynthesis (metabolic intermediate biosynthesis) in Methanosarcina mazei (Methanosarcina frisia).
